gypenoside LXXV (cpd31467) in ModelSEED biochemistry

formula C42H72O13, charge 0, mass 785.023; SMILES CC(C)=CCCC(C)(O[C@@H]1O[C@H](CO[C@@H]2O[C@H](CO)[C@@H](O)[C@H](O)[C@H]2O)[C@@H](O)[C@H](O)[C@H]1O)[C@H]1CC[C@]2(C)[C@@H]1[C@H](O)C[C@@H]1[C@@]3(C)CC[C@H](O)C(C)(C)[C@@H]3CC[C@]12C; InChIKey YIYRCZFIJNGYOG-QINBLQPGSA-N

Synonyms: (beta,12beta)-3,12-dihydroxydammar-24-en-20-yl 6-O-beta-D-glucopyranosyl-beta-D-glucopyranoside

MetaCyc CPD-15460; ChEBI 77156

Formed in:
- 2 H2O + ginsenoside Rb1 => 2 D-Glucose + gypenoside LXXV (rxn44046)
- H2O + gypenoside XVII => D-Glucose + gypenoside LXXV (rxn47956)